PIK3CG
Type: protein
Organism: Homo sapiens
Identifier: P48736
Protein name: Phosphatidylinositol 4,5-bisphosphate 3-kinase catalytic subunit gamma isoform

Targets:
PIK3CG up-regulates Survival (phenotype) (indirect). PMID 14665640
PIK3CG up-regulates PDPK1 by binding. PMID 9768361
PIK3CG up-regulates PIP3 (small molecule) by chemical modification. PMID 16847462, PMID 21779497
PIK3CG up-regulates the activity of SET by phosphorylation. PMID 21419339
PIK3CG up-regulates the activity of SRC by phosphorylation at Ser70, Ser39. PMID 27169346
PIK3CG up-regulates the activity of TPM2 by phosphorylation at Ser61. PMID 16094730